MNXR204789: reaction in the MetaNetX namespace

Reaction: 3,7,10,13,16-docosapentenoylcoa + NADP(+) = 2,4,7,10,13,16-docosahexenoylcoa + H(+) + NADPH
Mass and charge balanced.
Compounds:
- 3,7,10,13,16-docosapentenoylcoa (MNXM1560266; vmhM:3docopencoa), C43H64N7O17P3S, charge -4, SMILES CCCCC/C=C/C/C=C/C/C=C/C/C=C/CC/C=C/CC(=O)SCCN=C([O-])CCN=C([O-])[C@H](O)C(C)(C)COP(=O)(O)OP(=O)(O)OC[C@H]1O[C@@H](N2C=NC3=C(N)N=CN=C32)[C@H](O)[C@@H]1OP(=O)([O-])[O-]
- NADP(+) (MNXM5; chebi:58349), C21H25N7O17P3, charge -3, SMILES NC(=O)C1=CC=C[N+]([C@@H]2O[C@H](COP(=O)([O-])OP(=O)([O-])OC[C@H]3O[C@@H](N4C=NC5=C4N=CN=C5N)[C@H](OP(=O)([O-])[O-])[C@@H]3O)[C@@H](O)[C@H]2O)=C1
- 2,4,7,10,13,16-docosahexenoylcoa (MNXM1560604; vmhM:docohexcoa), C43H62N7O17P3S, charge -4, SMILES CCCCC/C=C/C/C=C/C/C=C/C/C=C/C/C=C/C=C/C(=O)SCCN=C([O-])CCN=C([O-])[C@H](O)C(C)(C)COP(=O)(O)OP(=O)(O)OC[C@H]1O[C@@H](N2C=NC3=C(N)N=CN=C32)[C@H](O)[C@@H]1OP(=O)([O-])[O-]
- H(+) (MNXM1; mnx:PROTON), H, charge 1, SMILES [H+]
- NADPH (MNXM738702; chebi:57783), C21H26N7O17P3, charge -4, SMILES NC(=O)C1=CN([C@@H]2O[C@H](COP(=O)([O-])OP(=O)([O-])OC[C@H]3O[C@@H](N4C=NC5=C4N=CN=C5N)[C@H](OP(=O)([O-])[O-])[C@@H]3O)[C@@H](O)[C@H]2O)C=CC1

The same reaction in each source database:
- VMH FAOXC226C225m: h + Nicotinamide adenine dinucleotide phosphate - reduced + 2,4,7,10,13,16-docosahexenoylcoa => Nicotinamide adenine dinucleotide phosphate + 3,7,10,13,16-docosapentenoylcoa
- VMH FAOXC226C225x: h + Nicotinamide adenine dinucleotide phosphate - reduced + 2,4,7,10,13,16-docosahexenoylcoa => Nicotinamide adenine dinucleotide phosphate + 3,7,10,13,16-docosapentenoylcoa
